Regulator: NR2F1 (nuclear receptor subfamily 2 group F member 1)
Species: Homo sapiens
Database: CollecTRI2
Regulator class: DNA-binding transcription factor
Content: signed links from curated resources and from text mining of abstracts (ExTRI2); counts in brackets are statements of an increase or a decrease

Activated targets (40):
- ERAL1 (Era like 12S mitochondrial rRNA chaperone 1): ExTRI2 (2 up, 0 down); PMID 12093745
- GATA6 (GATA binding protein 6): ExTRI2, GEREDB (2 up, 0 down); PMID 18177425
- LPL (lipoprotein lipase): ExTRI2; PMID 10098492
- TH (tyrosine hydroxylase): ExTRI2 (2 up, 0 down); PMID 24227652, 25922524
- HIF1A (hypoxia inducible factor 1 subunit alpha): ExTRI2; PMID 35283481
- GATA4 (GATA binding protein 4): ExTRI2, GEREDB (2 up, 0 down); PMID 18177425
- RARA (retinoic acid receptor alpha): ExTRI2; PMID 10629053
- NDRG1 (N-myc downstream regulated 1): ExTRI2; PMID 25974668
- SOX6 (SRY-box transcription factor 6): ExTRI2; PMID 28694260
- MMP9 (matrix metallopeptidase 9): ExTRI2; PMID 37968257
- ALPL (alkaline phosphatase, biomineralization associated): ExTRI2; PMID 30445268
- CDKN1B (cyclin dependent kinase inhibitor 1B): ExTRI2; PMID 28114271
- IBSP (integrin binding sialoprotein): ExTRI2; PMID 30445268
- LAMB1 (laminin subunit beta 1): ExTRI2, GEREDB (2 up, 0 down); PMID 18177425
- CDH5 (cadherin 5): ExTRI2; PMID 37968257
- CTSD (cathepsin D): ExTRI2; PMID 17674191
- PCK2 (phosphoenolpyruvate carboxykinase 2, mitochondrial): ExTRI2; PMID 7831301
- SOX17 (SRY-box transcription factor 17): ExTRI2; PMID 18177425
- DCTN6 (dynactin subunit 6): ExTRI2; PMID 35182551
- MIR140 (microRNA 140): ExTRI2; PMID 24349493
- RUNX2 (RUNX family transcription factor 2): ExTRI2; PMID 30445268
- LAMC1 (laminin subunit gamma 1): ExTRI2, GEREDB (2 up, 0 down); PMID 18177425
- MDM2 (MDM2 proto-oncogene): NTNU Curated; PMID 9858609
- HNF1A (HNF1 homeobox A): NTNU Curated (2 up, 0 down); PMID 8622679, 9111350
- EREG (epiregulin): ExTRI2; PMID 10949085
- RARB (retinoic acid receptor beta): ExTRI2 (6 up, 1 down); PMID 10629053, 9130711, 11979430
- DAB2 (DAB adaptor protein 2): ExTRI2; PMID 18177425
- EGR1 (early growth response 1): ExTRI2, GEREDB (7 up, 0 down); PMID 10082539, 24227652, 30866413
- HNF1B (HNF1 homeobox B): ExTRI2, GEREDB (4 up, 0 down); PMID 8622679
- CYP11B2 (cytochrome P450 family 11 subfamily B member 2): ExTRI2 (9 up, 0 down); PMID 15611122, 15666827, 12943735, 22172629
- VTN (vitronectin): ExTRI2; PMID 11117523
- MMP2 (matrix metallopeptidase 2): ExTRI2; PMID 37968257
- MBP (myelin basic protein): ExTRI2; PMID 25974668
- LSS (lanosterol synthase): ExTRI2; PMID 30445268
- CYP11B1 (cytochrome P450 family 11 subfamily B member 1): ExTRI2; PMID 22172629
- ESR1 (estrogen receptor 1): ExTRI2 (2 up, 1 down); PMID 19154418, 20382891, 12093745, 17549341
- VEGFD (vascular endothelial growth factor D): ExTRI2; PMID 18199540
- FABP7 (fatty acid binding protein 7): ExTRI2; PMID 20111703
- TWIST2 (twist family bHLH transcription factor 2): ExTRI2; PMID 35176421
- PCDH19 (protocadherin 19): SIGNOR (2 up, 0 down); PMID 34215582

Repressed targets (60):
- ASCL1 (achaete-scute family bHLH transcription factor 1): ExTRI2; PMID 25922524
- HNF4A (hepatocyte nuclear factor 4 alpha): ExTRI2, GEREDB (1 up, 1 down); PMID 1312668
- POMC (proopiomelanocortin): ExTRI2; PMID 31394504
- MTTP (microsomal triglyceride transfer protein): ExTRI2, TRRUST, NTNU Curated (0 up, 11 down); PMID 22357705, 20007910
- NR5A1 (nuclear receptor subfamily 5 group A member 1): ExTRI2; PMID 11592817
- CYP19A1 (cytochrome P450 family 19 subfamily A member 1): ExTRI2, TRRUST, TFactS, DoRothEA_A (0 up, 5 down); PMID 11973645, 10593363
- CYP3A4 (cytochrome P450 family 3 subfamily A member 4): ExTRI2 (1 up, 2 down); PMID 20171174, 15523048
- CXCL12 (C-X-C motif chemokine ligand 12): ExTRI2 (1 up, 2 down); PMID 24906407, 31357956
- RXRG (retinoid X receptor gamma): TFactS
- NANOG (Nanog homeobox): ExTRI2 (1 up, 1 down); PMID 25636082, 18177425
- FOS (Fos proto-oncogene, AP-1 transcription factor subunit): ExTRI2; PMID 11934895
- NR2F2 (nuclear receptor subfamily 2 group F member 2): ExTRI2; PMID 25922524, 27034423
- PPARA (peroxisome proliferator activated receptor alpha): ExTRI2; PMID 7575611
- CYP2D6 (cytochrome P450 family 2 subfamily D member 6 (gene/pseudogene)): ExTRI2, GEREDB (0 up, 3 down); PMID 8810289
- ACADM (acyl-CoA dehydrogenase medium chain): ExTRI2, TFactS; PMID 12914524
- RND2 (Rho family GTPase 2): ExTRI2 (0 up, 2 down); PMID 21965613
- APOC3 (apolipoprotein C3): ExTRI2, HTRI, TRRUST, TFactS, DoRothEA_A (0 up, 3 down); PMID 7640286, 1639815, 1312668
- TBR1 (T-box brain transcription factor 1): ExTRI2; PMID 16144621
- OPN1SW (opsin 1, short wave sensitive): ExTRI2, GEREDB (0 up, 2 down); PMID 19812316
- OXT (oxytocin/neurophysin I prepropeptide): ExTRI2, TFactS, GEREDB (0 up, 2 down); PMID 20100814, 8195142, 10601979
- F9 (coagulation factor IX): ExTRI2; PMID 8562402
- AGT (angiotensinogen): TFactS, DoRothEA_A (0 up, 2 down)
- FSHR (follicle stimulating hormone receptor): ExTRI2, NTNU Curated (0 up, 2 down); PMID 12021044, 24847019
- GAP43 (growth associated protein 43): GEREDB; PMID 7674376
- SERPINA3 (serpin family A member 3): ExTRI2; PMID 21266512
- PDCD1 (programmed cell death 1): ExTRI2; PMID 38056895
- GNRH1 (gonadotropin releasing hormone 1): ExTRI2; PMID 15004428
- CETP (cholesteryl ester transfer protein): ExTRI2; PMID 8530390
- TF (transferrin): TFactS; PMID 8706718, 7610049
- SP8 (Sp8 transcription factor): ExTRI2; PMID 23307639
- APOA4 (apolipoprotein A4): TFactS
- IL6 (interleukin 6): ExTRI2; PMID 35936005
- RELN (reelin): ExTRI2; PMID 16144621
- SERPINC1 (serpin family C member 1): ExTRI2, TRRUST (0 up, 2 down); PMID 8910619
- CYP1A1 (cytochrome P450 family 1 subfamily A member 1): ExTRI2, GEREDB (0 up, 2 down); PMID 10620335
- EPO (erythropoietin): ExTRI2, HTRI, TFactS, DoRothEA_A (0 up, 4 down); PMID 7891708
- RXRA (retinoid X receptor alpha): ExTRI2; PMID 7575611
- CDH1 (cadherin 1): ExTRI2 (1 up, 1 down); PMID 36333112, 35471456
- MKI67 (marker of proliferation Ki-67): ExTRI2; PMID 35740627
- ACTA1 (actin alpha 1, skeletal muscle): ExTRI2; PMID 36333112
- MOS (MOS proto-oncogene, serine/threonine kinase): ExTRI2 (0 up, 2 down); PMID 10593989
- LHCGR (luteinizing hormone/choriogonadotropin receptor): ExTRI2, TRRUST, TFactS, GOA, SIGNOR, NTNU Curated, DoRothEA_A (2 up, 12 down); PMID 11682620, 10644740, 12972613, 12943729
- MAP2 (microtubule associated protein 2): GEREDB; PMID 7674376
- SF1 (splicing factor 1): ExTRI2; PMID 11857908
- CXCR4 (C-X-C motif chemokine receptor 4): ExTRI2 (2 up, 4 down); PMID 24906407, 28506990, 31357956
- DR1 (down-regulator of transcription 1): ExTRI2, TRRUST; PMID 22357705, 1311101
- NRL (neural retina leucine zipper): GEREDB; PMID 19766631
- PCP2 (Purkinje cell protein 2): TFactS, NTNU Curated; PMID 9632703
- CALB2 (calbindin 2): ExTRI2; PMID 16144621
- BMP4 (bone morphogenetic protein 4): ExTRI2, GEREDB, NTNU Curated (0 up, 3 down); PMID 7499338
- OCLN (occludin): ExTRI2 (0 up, 2 down); PMID 35936005
- CPT2 (carnitine palmitoyltransferase 2): TFactS
- POU5F1 (POU class 5 homeobox 1): ExTRI2, GEREDB, NTNU Curated (0 up, 7 down); PMID 7823919, 8289793
- JUN (Jun proto-oncogene, AP-1 transcription factor subunit): ExTRI2 (0 up, 2 down); PMID 11934895
- CERK (ceramide kinase): ExTRI2 (0 up, 3 down); PMID 19903244, 22579669
- APOA2 (apolipoprotein A2): ExTRI2, TRRUST, TFactS, DoRothEA_A (0 up, 2 down); PMID 1639815
- NR0B1 (nuclear receptor subfamily 0 group B member 1): ExTRI2, TFactS (0 up, 2 down); PMID 9658405
- PCK1 (phosphoenolpyruvate carboxykinase 1): TFactS
- KLK15 (kallikrein related peptidase 15): TFactS
- CYP17A1 (cytochrome P450 family 17 subfamily A member 1): ExTRI2, TRRUST, TFactS, GEREDB, NTNU Curated (0 up, 10 down); PMID 11592817, 14765993, 15666827, 9851803, 12566726, 11857908, 11196414, 12943735

Targets with no sign in the literature, given a positive sign by the database's default rules (13):
- SLC9A1 (solute carrier family 9 member A1): ExTRI2; PMID 12619893
- APOB (apolipoprotein B): ExTRI2, TRRUST; PMID 1639815
- MIXL1 (Mix paired-like homeobox): ExTRI2; PMID 12095687
- KLF9 (KLF transcription factor 9): ExTRI2; PMID 24349493
- PAX6 (paired box 6): ExTRI2; PMID 32484994
- HMGCS2 (3-hydroxy-3-methylglutaryl-CoA synthase 2): ExTRI2, TFactS, NTNU Curated; PMID 9464279
- POU3F1 (POU class 3 homeobox 1): ExTRI2; PMID 14738874
- NES (nestin): TFactS; PMID 20100814
- SOX9 (SRY-box transcription factor 9): ExTRI2; PMID 35182551
- AKT1 (AKT serine/threonine kinase 1): ExTRI2; PMID 35462433
- MAPK1 (mitogen-activated protein kinase 1): ExTRI2; PMID 35462433
- COL7A1 (collagen type VII alpha 1 chain): NTNU Curated; PMID 15047696
- EGR2 (early growth response 2): ExTRI2; PMID 9831119
